Inositol phosphorylceramide, ceramide-3 (26C), yeast-specific (cpd15248) in ModelSEED biochemistry

formula C50H99NO13P, charge -1, mass 952.0

BiGG ipc326_SC

Formed in:
- 0.01 1-Phosphatidyl-myo-inositol + Ceramide-3 Phytosphingosine:n-C26:0OH) <=> 0.01 1,2-Diacylglycerol, yeast-specific + 0.01 Inositol phosphorylceramide, ceramide-3 (26C), yeast-specific (rxn09594)
Consumed in:
- GDP-mannose + 0.01 Inositol phosphorylceramide, ceramide-3 (26C), yeast-specific <=> GDP + H+ + 0.01 mannose-inositol phosphorylceramide, ceramide-3 (26C) (rxn09582)
- H2O + 0.01 Inositol phosphorylceramide, ceramide-3 (26C), yeast-specific <=> H+ + Inositol 1-phosphate + Ceramide-3 Phytosphingosine:n-C26:0OH) (rxn13331)